Reaction catalysed:
- acarbose + ATP = acarbose 7(IV)-phosphate + ADP + H(+)
Rhea reactions: acarbose + ATP = acarbose 7(IV)-phosphate + ADP + H(+) (RHEA:45124)

Swiss-Prot proteins (1 in 1 organisms):
- Actinoplanes sp. (strain ATCC 31044 / CBS 674.73 / SE50/110): acbK (Q8RMD4)

This is EC 2.7.1.187, acarbose 7(IV)-phosphotransferase.
Other names: acarbose 7-kinase
Class: Transferases (EC 2.-.-.-) > Transferring phosphorus-containing groups (EC 2.7.-.-) > Phosphotransferases with an alcohol group as acceptor (EC 2.7.1.-)
Comments:
- The enzyme, characterized from the bacterium Actinoplanes sp. SE50/110, is specific for acarbose.
